Cefepime Drug Metabolism Action Pathway (SMP0143752)

Organism: Homo sapiens
Category: Metabolite Pathway / Drug Action

Compounds and other labels in the diagram:
Cefepime